Caption: Partial phenylpropanoid pathway for the isoflavone biosynthesis.
Paper: Metabolic Engineering of Isoflavones: An Updated Overview. Soo In Sohn, et al. Front Plant Sci. 2021;12:670103. PMC8216759, F4
Pathway figure: Metabolic Engineering of Isoflavones: An Updated Overview
